Protoporphyrin-IX biosynthesis in Pseudomonas fluorescens (strain ATCC BAA-477 / NRRL B-23932 / Pf-5)

Class: Porphyrin-containing compound metabolism

Sub-pathway: 5-aminolevulinate from L-glutamyl-tRNA(Glu)
Step 1 of 2: Glutamyl-tRNA reductase, gene hemA (PFL_5160), UniProt Q4K694, EC 1.2.1.70
  (S)-4-amino-5-oxopentanoate + tRNA(Glu) + NADP(+) = L-glutamyl-tRNA(Glu) + NADPH + H(+) [RHEA:12344]
  Evidence for the pathway: by sequence model
Step 2 of 2: Glutamate-1-semialdehyde 2,1-aminomutase, gene hemL (PFL_5429), UniProt Q4K5I6, EC 5.4.3.8
  (S)-4-amino-5-oxopentanoate = 5-aminolevulinate [RHEA:14265]
  Cofactors: pyridoxal 5'-phosphate
  Location: Cytoplasm
  Evidence for the pathway: by sequence model

Sub-pathway: coproporphyrinogen-III from 5-aminolevulinate
Step 2 of 4: Porphobilinogen deaminase, gene hemC (PFL_6002), UniProt Q4K3X3, EC 2.5.1.61
  4 porphobilinogen + H2O = hydroxymethylbilane + 4 NH4(+) [RHEA:13185]
  Cofactors: dipyrromethane
  Function: Tetrapolymerization of the monopyrrole PBG into the hydroxymethylbilane pre-uroporphyrinogen in several discrete steps.
  Evidence for the pathway: by sequence model
Step 4 of 4: Uroporphyrinogen decarboxylase, gene hemE (PFL_0455), UniProt Q4KJI4, EC 4.1.1.37
  uroporphyrinogen III + 4 H(+) = coproporphyrinogen III + 4 CO2 [RHEA:19865]
  Location: Cytoplasm
  Function: Catalyzes the decarboxylation of four acetate groups of uroporphyrinogen-III to yield coproporphyrinogen-III.
  Evidence for the pathway: by sequence model

Sub-pathway: protoporphyrinogen-IX from coproporphyrinogen-III (O2 route)
Step 1 of 1: Oxygen-dependent coproporphyrinogen-III oxidase, gene hemF (PFL_0027), UniProt Q4KKQ4, EC 1.3.3.3
  coproporphyrinogen III + O2 + 2 H(+) = protoporphyrinogen IX + 2 CO2 + 2 H2O [RHEA:18257]
  Cofactors: a divalent metal cation
  Location: Cytoplasm
  Function: Involved in the heme biosynthesis. Catalyzes the aerobic oxidative decarboxylation of propionate groups of rings A and B of coproporphyrinogen-III to yield the vinyl groups in protoporphyrinogen-IX.
  Evidence for the pathway: by sequence model
